Candidate Homo sapiens genes, from OCR of the figure and alias matching: HK2, TFRC, PFKP, TSC1, EGLN3, PFKFB3, JAK2, GCLC, PGK1, ENO2, MTHFR, GCLM, FTL, SAT2, ZNF664, AAK1, PRKAB2, PPARG, BNIP3, SEC22B, FICD, JUN, LCMT1, SELENOK, BBC3, SQSTM1, PUM2, CLK1, SURF4, LCN2, CXCL2, NFKBIA, FOSB, CXCL1

Caption: Δ-9-THC-dose-dependent pathways and associated genes found in disease-specific pathways. Genes associated with the (A) HIF-1 signaling pathway triggered in the 800 ng/mL group, (B) ferroptosis pathway induced by 1200 ng/mL Δ-9-THC, (C) impaired glucose tolerance in the 1500 ng/mL group, (D) and IL17 signaling pathways in the 1500 ng/mL treatment group
Paper: Cellular and Transcriptional Responses of Human Bronchial Epithelial Cells to Delta-9-Tetrahydrocannabinol In Vitro. Megan S. Doldron, et al. Int J Mol Sci. 2025 Jun;26(11). PMC12155351, F5
Pathway figure: Δ-9-THC-dose-dependent pathways and associated genes found in disease-specific pathways
